SynGO synapse annotation of Zdhhc17
GO-CAM causal activity model. Organism: Mus musculus.
Rationale: A peptide antibody coupled with immunogold labelling shows staining in dendrite and spines (Figure 3). Major staining at the Golgi apparatus by EM and fluorescence co-localization in other figures. Localization at dendritic Golgi is probably more common.. Experimental description: Rabbit polyclonal peptide antibody raised against RKTHIDDYSTWD peptide. Described in earlier paper no documented specificity controls. In the annotated or first paper (PMID: 12393793).
Gene products: Zdhhc17

Annotated activities:
1. activity of Zdhhc17 [electron microscopy, immunodetection assay: PMID 15603740]
   occurs in: postsynaptic Golgi apparatus (part of cerebral cortex) [PMID 15603740]